alpha-naphthoflavone (part 1 of 2)
Homo sapiens, Comparative Toxicogenomics Database, MeSH C011512

Alpha-naphthoflavone results in increased expression of mRNA:
- BPGM, GPI, HK1, LDHA, PFKM, PGK1, PGM1, SLC2A1, TPI1 (PMID 23152189)
- CCL2, CXCL8, CYP1B1, IL1B, IL1RN, SERPINB2 (PMID 22262711)
- CYP1A1, CYP1A2 (PMID 19828881)
- IL6, PTGS2 (PMID 21162728)
- CYP11B1 (PMID 22172629)
- TCF7 (PMID 18762178)

Alpha-naphthoflavone results in decreased expression of mRNA:
- CCL2, CXCL8, CYP1B1, IL1B, PTGS2, SERPINB2 (PMID 22262711)
- GSTP1, TIPARP (PMID 18762178)
- CYP17A1 (PMID 24875446)

Alpha-naphthoflavone results in decreased activity of protein:
- AHR (PMID 15041469)
- CYP1A (PMID 8819299)
- CYP1A1 (PMID 15276085)
- CYP1A2 (PMID 15306208)
- CYP1B1 (PMID 15280921)
- CYP2J2 (PMID 12851038)
- CYP3A4 (PMID 15005856)

Alpha-naphthoflavone results in increased expression of protein:
- AR (PMID 15041469)
- CYP19A1 (PMID 20823264)
- CYP1A1 (PMID 15698582)
- CYP1A2 (PMID 28887089)
- PGR (PMID 22266097)
- TP53 (PMID 29274324)

Alpha-naphthoflavone binds to protein:
- AHR (PMID 10620335)
- CYP3A4 (PMID 17198380)

Alpha-naphthoflavone results in increased activity of protein:
- CYP1A1 (PMID 1329656)
- CYP3A4 (PMID 2271712)

Alpha-naphthoflavone analog results in increased expression of mRNA:
- CYP1A1 (PMID 21127131)

Interactions in context:
- alpha-naphthoflavone analog inhibits the reaction [Tetrachlorodibenzodioxin results in increased activity of AHR protein] (PMID 21127131)
- alpha-naphthoflavone analog results in increased activity of [AHR protein binds to ARNT protein] (PMID 21127131)
- [alpha-naphthoflavone binds to AHR protein] which binds to ESR1 protein (PMID 10620335)
- [alpha-naphthoflavone binds to AHR protein] which binds to ESRRA protein (PMID 10620335)
- [alpha-naphthoflavone binds to AHR protein] which binds to NR2F1 protein (PMID 10620335)
- alpha-naphthoflavone binds to and results in decreased activity of AHR protein (PMID 11165043, 11768231, 14993811)
- [alpha-naphthoflavone binds to and results in decreased activity of AHR protein] inhibits the reaction [Hexachlorobenzene results in increased phosphorylation of and results in increased activity of MAPK1 protein] (PMID 21205633)
- [alpha-naphthoflavone binds to and results in decreased activity of AHR protein] inhibits the reaction [Hexachlorobenzene results in increased phosphorylation of and results in increased activity of MAPK3 protein] (PMID 21205633)
- [alpha-naphthoflavone binds to and results in decreased activity of AHR protein] inhibits the reaction [Hexachlorobenzene results in increased phosphorylation of and results in increased activity of STAT5B protein] (PMID 21205633)
- [alpha-naphthoflavone binds to and results in decreased activity of AHR protein] inhibits the reaction [Skatole results in increased expression of CYP1A1 mRNA] (PMID 20187624)
- [alpha-naphthoflavone binds to and results in decreased activity of AHR protein] inhibits the reaction [Skatole results in increased expression of CYP2F1 mRNA] (PMID 20187624)
- [alpha-naphthoflavone binds to and results in decreased activity of AHR protein] inhibits the reaction [Tetrachlorodibenzodioxin results in increased expression of FLG mRNA] (PMID 21835898)
- [alpha-naphthoflavone binds to and results in decreased activity of AHR protein] which results in decreased susceptibility to Hexachlorobenzene (PMID 21205633)
- alpha-naphthoflavone inhibits the reaction [AHR promotes the reaction [Tetrachlorodibenzodioxin results in decreased uptake of Glucose]] (PMID 8738555)
- alpha-naphthoflavone inhibits the reaction [AHR protein binds to and results in increased metabolism of Benzo(a)pyrene] (PMID 10593590)
- alpha-naphthoflavone inhibits the reaction [[AHR protein binds to ARNT protein] which binds to CYP1A1 enhancer] (PMID 11768231)
- alpha-naphthoflavone inhibits the reaction [[AHR protein binds to ARNT protein] which results in increased expression of CYP1A1 mRNA] (PMID 11768231)
- alpha-naphthoflavone inhibits the reaction [[Benzo(a)pyrene binds to and results in increased activity of AHR protein] which results in increased expression of CYP1A1 mRNA] (PMID 12799773)
- alpha-naphthoflavone inhibits the reaction [[benzo(k)fluoranthene binds to and results in increased activity of AHR protein] which results in increased expression of CYP1A1 mRNA] (PMID 12799773)
- alpha-naphthoflavone inhibits the reaction [[chrysene binds to and results in increased activity of AHR protein] which results in increased expression of CYP1A1 mRNA] (PMID 12799773)
- alpha-naphthoflavone inhibits the reaction [Methylcholanthrene results in increased activity of AHR protein] (PMID 16359657)
- alpha-naphthoflavone inhibits the reaction [[Oxygen deficiency co-treated with Tetrachlorodibenzodioxin] results in decreased stability of AHR protein] (PMID 18072750)
- alpha-naphthoflavone inhibits the reaction [Tetrachlorodibenzodioxin affects the localization of AHR protein] (PMID 18072750)
- alpha-naphthoflavone inhibits the reaction [[Tetrachlorodibenzodioxin binds to AHR protein] which results in increased activity of BRCA1 protein] (PMID 18259752)
- alpha-naphthoflavone inhibits the reaction [Tetrachlorodibenzodioxin results in decreased expression of AHR protein] (PMID 24161567)
- alpha-naphthoflavone inhibits the reaction [Tetrachlorodibenzodioxin results in increased activity of AHR protein] (PMID 21127131)
- alpha-naphthoflavone inhibits the reaction [Tetrachlorodibenzodioxin results in increased expression of AHR protein] (PMID 18072750)
- alpha-naphthoflavone inhibits the reaction [Tetrachlorodibenzodioxin results in increased localization of and results in increased activity of AHR protein] (PMID 1329656, 8390116)
- [alpha-naphthoflavone results in decreased activity of AHR protein] inhibits the reaction [Tetrachlorodibenzodioxin results in increased abundance of Reactive Oxygen Species] (PMID 17669606)
- alpha-naphthoflavone results in increased activity of [AHR protein binds to ARNT protein] (PMID 21127131)
- alpha-naphthoflavone inhibits the reaction [Benzo(a)pyrene results in decreased expression of AR protein] (PMID 15041469)
- alpha-naphthoflavone inhibits the reaction [Particulate Matter analog inhibits the reaction [Dihydrotestosterone results in increased activity of AR protein]] (PMID 12970580)
- alpha-naphthoflavone inhibits the reaction [Vehicle Emissions analog inhibits the reaction [Dihydrotestosterone results in increased activity of AR protein]] (PMID 12970580)
- bicalutamide inhibits the reaction [alpha-naphthoflavone inhibits the reaction [Particulate Matter analog inhibits the reaction [Dihydrotestosterone results in increased activity of AR protein]]] (PMID 12970580)
- bicalutamide inhibits the reaction [alpha-naphthoflavone inhibits the reaction [Vehicle Emissions analog inhibits the reaction [Dihydrotestosterone results in increased activity of AR protein]]] (PMID 12970580)
- alpha-naphthoflavone inhibits the reaction [9,10-Dimethyl-1,2-benzanthracene metabolite results in increased expression of BAX mRNA] (PMID 20562217)
- alpha-naphthoflavone inhibits the reaction [Tetrachlorodibenzodioxin results in decreased expression of BPGM mRNA] (PMID 23152189)
- alpha-naphthoflavone inhibits the reaction [Estradiol results in increased expression of BRCA1 mRNA] (PMID 16489025)
- alpha-naphthoflavone inhibits the reaction [Benzo(a)pyrene results in decreased activity of CAT protein] (PMID 20600218)
- alpha-naphthoflavone inhibits the reaction [Benzo(a)pyrene results in increased expression of CCL1] (PMID 16679317)
- alpha-naphthoflavone inhibits the reaction [3,4,5,3',4'-pentachlorobiphenyl results in increased expression of CCL2 mRNA] (PMID 22262711)
- alpha-naphthoflavone inhibits the reaction [Tetrachlorodibenzodioxin results in increased expression of CCL2 mRNA] (PMID 22262711)
- alpha-naphthoflavone inhibits the reaction [Plant Extracts results in decreased expression of CCNB1 mRNA] (PMID 25051199)
- alpha-naphthoflavone inhibits the reaction [4-hydroxyestradiol results in increased expression of CCND1 mRNA] (PMID 31364906)
- alpha-naphthoflavone inhibits the reaction [4-hydroxyestradiol results in increased expression of CCND1 protein] (PMID 31364906)
- alpha-naphthoflavone inhibits the reaction [Plant Extracts results in decreased expression of CDC25C mRNA] (PMID 25051199)
- alpha-naphthoflavone inhibits the reaction [Tetrachlorodibenzodioxin results in increased phosphorylation of CDC25C protein] (PMID 22266097)
- alpha-naphthoflavone inhibits the reaction [4-hydroxyestradiol results in decreased expression of CDH1 mRNA] (PMID 31364906)
- alpha-naphthoflavone inhibits the reaction [4-hydroxyestradiol results in decreased expression of CDH1 protein] (PMID 31364906)
- alpha-naphthoflavone inhibits the reaction [Tetrachlorodibenzodioxin results in increased phosphorylation of CDK1 protein] (PMID 22266097)
- alpha-naphthoflavone inhibits the reaction [Benzo(a)pyrene promotes the reaction [eupatorin-5-methyl ether results in increased expression of CDKN1A protein]] (PMID 23994263)
- alpha-naphthoflavone inhibits the reaction [Benzo(a)pyrene results in increased expression of CDKN1A mRNA] (PMID 21887816, 24361490)
- alpha-naphthoflavone inhibits the reaction [Tetrachlorodibenzodioxin results in decreased expression of CDKN1A protein] (PMID 22266097)
- alpha-naphthoflavone inhibits the reaction [Tetrachlorodibenzodioxin results in decreased expression of CDKN1B protein] (PMID 22266097)
- alpha-naphthoflavone inhibits the reaction [Tetrachlorodibenzodioxin results in increased expression of CDKN1B protein] (PMID 15157999)
- alpha-naphthoflavone promotes the reaction [Particulate Matter results in increased expression of CEBPD mRNA] (PMID 21652769)
- alpha-naphthoflavone inhibits the reaction [Benzo(a)pyrene results in increased expression of CGB3 mRNA] (PMID 24361490)
- alpha-naphthoflavone inhibits the reaction [Particulate Matter results in increased expression of CSF2 mRNA] (PMID 20801209)
- alpha-naphthoflavone inhibits the reaction [Tetrachlorodibenzodioxin inhibits the reaction [Estradiol results in increased expression of CTSD mRNA]] (PMID 11165043)
- alpha-naphthoflavone inhibits the reaction [3,4,5,3',4'-pentachlorobiphenyl results in increased expression of CXCL8 mRNA] (PMID 22262711)
- alpha-naphthoflavone inhibits the reaction [Tetrachlorodibenzodioxin results in increased expression of CXCL8 mRNA] (PMID 22262711)
- alpha-naphthoflavone inhibits the reaction [2-(4-amino-3-methylphenyl)-5-fluorobenzothiazole results in increased expression of CYGB mRNA] (PMID 25781201)
- alpha-naphthoflavone promotes the reaction [CYP11B1 protein results in increased chemical synthesis of Hydrocortisone] (PMID 22172629)
- alpha-naphthoflavone binds to and results in decreased activity of CYP19A1 protein (PMID 9435150)
- alpha-naphthoflavone inhibits the reaction [Aflatoxin B1 results in increased expression of CYP19A1 mRNA] (PMID 21296134)
- alpha-naphthoflavone inhibits the reaction [Tetrachlorodibenzodioxin results in decreased expression of CYP19A1 protein] (PMID 20823264)
- [alpha-naphthoflavone results in decreased activity of CYP19A1 protein] which results in decreased susceptibility to o,p'-DDT (PMID 20678559)
- alpha-naphthoflavone inhibits the reaction [2-amino-1-methyl-6-phenylimidazo(4,5-b)pyridine results in increased expression of CYP1A1 mRNA] (PMID 20816883)
- alpha-naphthoflavone inhibits the reaction [2-amino-3,8-dimethylimidazo(4,5-f)quinoxaline results in increased expression of CYP1A1 mRNA] (PMID 20816883)
- alpha-naphthoflavone inhibits the reaction [[3,4,5,3',4'-pentachlorobiphenyl co-treated with Benzo(a)pyrene] results in increased activity of CYP1A1 protein] (PMID 19553035)
- alpha-naphthoflavone inhibits the reaction [3,4,5,3',4'-pentachlorobiphenyl results in increased activity of CYP1A1 protein] (PMID 19553035)
- alpha-naphthoflavone inhibits the reaction [afimoxifene results in increased expression of CYP1A1 mRNA] (PMID 19901195)
- alpha-naphthoflavone inhibits the reaction [Benzo(a)pyrene results in increased activity of CYP1A1 protein] (PMID 19553035)
- alpha-naphthoflavone inhibits the reaction [Benzo(a)pyrene results in increased expression of CYP1A1 mRNA] (PMID 14993811, 19244278, 22837390)
- alpha-naphthoflavone inhibits the reaction [beta-Naphthoflavone results in increased expression of CYP1A1 mRNA] (PMID 19901195, 29274324)
- alpha-naphthoflavone inhibits the reaction [Calcitriol promotes the reaction [Benzo(a)pyrene results in increased expression of CYP1A1 mRNA]] (PMID 22837390)
- alpha-naphthoflavone inhibits the reaction [Carbaryl results in increased expression of CYP1A1 mRNA] (PMID 9169082)
- alpha-naphthoflavone inhibits the reaction [Cycloheximide results in increased expression of CYP1A1 mRNA] (PMID 15385644)
- alpha-naphthoflavone inhibits the reaction [Methylcholanthrene results in increased expression of CYP1A1 mRNA] (PMID 14993811)
- alpha-naphthoflavone inhibits the reaction [Particulate Matter results in increased expression of CYP1A1 mRNA] (PMID 20801209, 21162728, 21652769)
- alpha-naphthoflavone inhibits the reaction [Resveratrol results in increased expression of CYP1A1 protein] (PMID 15893423)
- alpha-naphthoflavone inhibits the reaction [STO 609 results in increased expression of CYP1A1 mRNA] (PMID 18755850)
- alpha-naphthoflavone inhibits the reaction [Tetrachlorodibenzodioxin results in increased activity of CYP1A1 protein] (PMID 1329656, 15456928, 18493746)
- alpha-naphthoflavone inhibits the reaction [[Tetrachlorodibenzodioxin results in increased activity of CYP1A1 protein] which results in increased metabolism of Benzo(a)pyrene] (PMID 16426572)
- alpha-naphthoflavone inhibits the reaction [Tetrachlorodibenzodioxin results in increased expression of CYP1A1 mRNA] (PMID 1329656, 14993811, 15075337)
- alpha-naphthoflavone inhibits the reaction [Tetrachlorodibenzodioxin results in increased expression of CYP1A1 protein] (PMID 10496962, 24161567)
- alpha-naphthoflavone inhibits the reaction [Vehicle Emissions results in increased expression of CYP1A1 mRNA] (PMID 21162728)
- alpha-naphthoflavone promotes the reaction [Benzo(a)pyrene results in increased expression of CYP1A1 mRNA] (PMID 24361490)
- CYP1A1 protein binds to alpha-naphthoflavone (PMID 27966929)
- alpha-naphthoflavone binds to and results in decreased activity of CYP1A2 protein (PMID 28887089)
- alpha-naphthoflavone inhibits the reaction [2-amino-1-methyl-6-phenylimidazo(4,5-b)pyridine results in increased expression of CYP1A2 mRNA] (PMID 20816883)
- alpha-naphthoflavone inhibits the reaction [2-amino-3,8-dimethylimidazo(4,5-f)quinoxaline results in increased expression of CYP1A2 mRNA] (PMID 20816883)
- alpha-naphthoflavone inhibits the reaction [CYP1A2 protein results in increased metabolism of Triazines] (PMID 9305587)
- alpha-naphthoflavone inhibits the reaction [Tetrachlorodibenzodioxin results in increased activity of CYP1A2 protein] (PMID 18493746)
- [alpha-naphthoflavone results in decreased activity of CYP1A2 protein] which results in decreased metabolism of Phenacetin (PMID 26599973)
- CYP1A2 protein affects the metabolism of alpha-naphthoflavone (PMID 2180560)
- CYP1A2 protein binds to alpha-naphthoflavone (PMID 27966929)
- CYP1A2 protein results in increased metabolism of alpha-naphthoflavone (PMID 17702393)
- alpha-naphthoflavone binds to and results in decreased activity of CYP1B1 protein (PMID 19563207, 21053930)
- alpha-naphthoflavone inhibits the reaction [3,4,5,3',4'-pentachlorobiphenyl results in increased expression of CYP1B1 mRNA] (PMID 22262711)
- alpha-naphthoflavone inhibits the reaction [6-formylindolo(3,2-b)carbazole results in increased expression of CYP1B1 mRNA] (PMID 29146461)
- alpha-naphthoflavone inhibits the reaction [[CYP1B1 protein co-treated with NADP] results in increased metabolism of 2,4,3',5'-tetramethoxystilbene] (PMID 16120791)
- alpha-naphthoflavone inhibits the reaction [CYP1B1 protein results in increased metabolism of 9,10-Dimethyl-1,2-benzanthracene] (PMID 32553695)
- alpha-naphthoflavone inhibits the reaction [[CYP1B1 protein results in increased metabolism of 9,10-Dimethyl-1,2-benzanthracene] which results in increased expression of TP53 protein modified form] (PMID 32553695)
- alpha-naphthoflavone inhibits the reaction [Tetrachlorodibenzodioxin results in increased expression of CYP1B1 mRNA] (PMID 15075337, 19182260, 20823264)
- CYP1B1 protein binds to alpha-naphthoflavone (PMID 27966929)
- CYP1B1 protein results in increased metabolism of alpha-naphthoflavone (PMID 16120791)
- alpha-naphthoflavone inhibits the reaction [Benzo(a)pyrene inhibits the reaction [Calcitriol promotes the reaction [VDR protein binds to CYP24A1 promoter]]] (PMID 19244278)
- alpha-naphthoflavone inhibits the reaction [Benzo(a)pyrene promotes the reaction [Calcitriol results in increased expression of CYP24A1 mRNA]] (PMID 19244278)
- alpha-naphthoflavone inhibits the reaction [Cycloheximide promotes the reaction [Calcitriol results in increased expression of CYP24A1 mRNA]] (PMID 19244278)
- alpha-naphthoflavone inhibits the reaction [CYP2C9 protein results in increased hydroxylation of Flurbiprofen] (PMID 21053930)
- alpha-naphthoflavone binds to and results in decreased activity of CYP3A4 protein (PMID 21053930)
- alpha-naphthoflavone inhibits the reaction [CYP3A4 protein results in increased hydrolysis of Testosterone] (PMID 19299527)
- alpha-naphthoflavone inhibits the reaction [CYP3A4 protein results in increased oxidation of 7-benzyloxy-4-trifluoromethylcoumarin] (PMID 19299527)
- alpha-naphthoflavone inhibits the reaction [CYP3A4 protein results in increased oxidation of Methylenebis(chloroaniline)] (PMID 1740010)
- [alpha-naphthoflavone results in increased activity of CYP3A4 protein] which results in increased metabolism of Midazolam (PMID 31756459)
- [[alpha-naphthoflavone results in increased activity of CYP3A4 protein] which results in increased metabolism of Midazolam] which results in increased chemical synthesis of 1-hydroxymethylmidazolam (PMID 31756459)
- alpha-naphthoflavone inhibits the reaction [9,10-Dimethyl-1,2-benzanthracene metabolite results in decreased expression of DAZL mRNA] (PMID 20562217)
- alpha-naphthoflavone inhibits the reaction [9,10-Dimethyl-1,2-benzanthracene metabolite results in decreased expression of DDX4 mRNA] (PMID 20562217)
- alpha-naphthoflavone inhibits the reaction [[Tetrachlorodibenzodioxin co-treated with Oxygen deficiency] results in decreased expression of DUSP5 mRNA] (PMID 19578757)
- alpha-naphthoflavone inhibits the reaction [[Tetrachlorodibenzodioxin co-treated with Oxygen deficiency] results in decreased expression of DUSP5 protein] (PMID 19578757)
- alpha-naphthoflavone inhibits the reaction [Tetrachlorodibenzodioxin results in increased phosphorylation of and results in increased activity of EGFR protein] (PMID 17934341)
- alpha-naphthoflavone inhibits the reaction [[Tetrachlorodibenzodioxin co-treated with Oxygen deficiency] results in decreased expression of EGLN1 mRNA] (PMID 18072750)
- alpha-naphthoflavone inhibits the reaction [[Tetrachlorodibenzodioxin co-treated with Oxygen deficiency] results in decreased expression of EGLN1 protein] (PMID 18072750)
- alpha-naphthoflavone inhibits the reaction [Tetrachlorodibenzodioxin results in increased expression of EGLN1 mRNA] (PMID 18072750)
- alpha-naphthoflavone inhibits the reaction [Tetrachlorodibenzodioxin results in decreased expression of ENO1 mRNA] (PMID 23152189)
- alpha-naphthoflavone inhibits the reaction [Oxygen deficiency inhibits the reaction [Tetrachlorodibenzodioxin results in increased activity of ENPP2 mRNA]] (PMID 19028555)
- alpha-naphthoflavone inhibits the reaction [Tetrachlorodibenzodioxin results in increased activity of ENPP2 mRNA] (PMID 19028555)
- alpha-naphthoflavone inhibits the reaction [Benzo(a)pyrene results in increased expression of ERVFRD-1 mRNA] (PMID 24361490)
- alpha-naphthoflavone inhibits the reaction [Benzo(a)pyrene inhibits the reaction [Estradiol binds to ESR1 protein]] (PMID 15253042)
- alpha-naphthoflavone inhibits the reaction [Hexachlorobenzene results in increased phosphorylation of ESR1 protein] (PMID 35181438)
- alpha-naphthoflavone inhibits the reaction [Particulate Matter analog inhibits the reaction [Estradiol binds to ESR1 protein]] (PMID 15253042)
- alpha-naphthoflavone inhibits the reaction [Vehicle Emissions analog inhibits the reaction [Estradiol binds to ESR1 protein]] (PMID 15253042)
- alpha-naphthoflavone inhibits the reaction [Benzo(a)pyrene inhibits the reaction [FGF2 protein results in increased phosphorylation of MAPK1 protein]] (PMID 20876236)
- alpha-naphthoflavone inhibits the reaction [Benzo(a)pyrene inhibits the reaction [FGF2 protein results in increased phosphorylation of MAPK3 protein]] (PMID 20876236)
- alpha-naphthoflavone inhibits the reaction [Tetrachlorodibenzodioxin inhibits the reaction [Estradiol results in increased expression of FOS mRNA]] (PMID 10478842)
- alpha-naphthoflavone inhibits the reaction [Tetrachlorodibenzodioxin results in decreased phosphorylation of FOXO3 protein] (PMID 22266097)
- alpha-naphthoflavone inhibits the reaction [Tetrachlorodibenzodioxin results in decreased expression of FSHR protein] (PMID 20823264)
- alpha-naphthoflavone inhibits the reaction [Tetrachlorodibenzodioxin results in decreased expression of GPI mRNA] (PMID 23152189)
- alpha-naphthoflavone inhibits the reaction [Tetrachlorodibenzodioxin results in decreased expression of GSR mRNA] (PMID 23152189)
- alpha-naphthoflavone inhibits the reaction [Chlorpyrifos results in increased expression of HIF1A protein] (PMID 38844257)
- alpha-naphthoflavone inhibits the reaction [Hexachlorobenzene results in increased expression of HIF1A protein] (PMID 38844257)
- alpha-naphthoflavone inhibits the reaction [Tetrachlorodibenzodioxin results in decreased expression of HK1 mRNA] (PMID 23152189)
- alpha-naphthoflavone inhibits the reaction [[Benzo(a)pyrene co-treated with Lipopolysaccharides] affects the expression of IL10 mRNA] (PMID 11737050)
